Possible Homo sapiens genes, matched automatically to the figure's text: APOA1, SRC, APOB

Caption: HDL enhances NO production by eNOS in vascular endothelium. (a) HDL causes membrane-initiated signaling, which stimulates eNOS activity. The eNOS protein is localized in cholesterol-enriched (orange circles) plasma membrane caveolae as a result of the myristoylation and palmitoylation of the protein. Binding of HDL to SR-BI via apoAI causes rapid activation of the nonreceptor tyrosine kinase src, leading to PI3K activation and downstream activation of Akt kinase and MAPK. Akt enhances eNOS activity by phosphorylation, and independent MAPK-mediated processes are additionally required. HDL also causes an increase in intracellular Ca2+ concentration (intracellular Ca2+ store shown in blue; Ca2+ channel shown in pink), which enhances binding of calmodulin (CM) to eNOS. HDL-induced signaling is mediated at least partially by the HDL-associated lysophospholipids SPC, S1P, and LSF acting through the G protein–coupled lysophospholipid receptor S1P3. HDL-associated estradiol (E2) may also activate signaling by binding to plasma membrane–associated estrogen receptors (ERs), which are also G protein coupled. It remains to be determined if signaling events are also directly mediated by SR-BI (, , , , ). (b) HDL regulates eNOS abundance and subcellular distribution. In addition to modulating the acute response, the activation of the PI3K–Akt kinase pathway and MAPK by HDL upregulates eNOS expression (open arrows). HDL also regulates the lipid environment in caveolae (dashed arrows). Oxidized LDL (OxLDL) can serve as a cholesterol acceptor (orange circles), thereby disrupting caveolae and eNOS function. However, in the presence of OxLDL, HDL maintains the total cholesterol content of caveolae by the provision of cholesterol ester (blue circles), resulting in preservation of the eNOS signaling module (–).
Paper: HDL action on the vascular wall: is the answer NO?. Philip W. Shaul, et al. J Clin Invest. 2004 Feb 15;113(4):509-513. PMC338271, F1
Pathway figure: HDL enhances NO production by eNOS in vascular endothelium
